Reaction: UDP (MNXM1102128) + H(+) (MNXM1) + Morphine-6-glucuronide (MNXM741082) = UDP-alpha-D-glucuronate (MNXM1104890) + morphine (MNXM169484)
Mass and charge balanced.
Compounds:
- UDP (MNXM1102128; chebi:58223), C9H11N2O12P2, charge -3, SMILES O=C1C=CN([C@@H]2O[C@H](COP(=O)([O-])OP(=O)([O-])[O-])[C@@H](O)[C@H]2O)C(=O)N1
- H(+) (MNXM1; mnx:PROTON), H, charge 1, SMILES [H+]
- Morphine-6-glucuronide (MNXM741082; chebi:80581), C23H27NO9, charge 0, SMILES CN1CC[C@]23C4=C5O[C@H]2[C@@H](O[C@@H]2O[C@H](C(=O)O)[C@@H](O)[C@H](O)[C@H]2O)C=C[C@H]3[C@H]1CC4=CC=C5O
- UDP-alpha-D-glucuronate (MNXM1104890; chebi:58052), C15H19N2O18P2, charge -3, SMILES O=C1C=CN([C@@H]2O[C@H](COP(=O)([O-])OP(=O)([O-])O[C@H]3O[C@H](C(=O)[O-])[C@@H](O)[C@H](O)[C@H]3O)[C@@H](O)[C@H]2O)C(=O)N1
- morphine (MNXM169484; chebi:58097), C17H20NO3, charge 1, SMILES C[NH+]1CC[C@]23C4=C5C=CC(O)=C4O[C@H]2[C@@H](O)C=C[C@H]3[C@H]1C5

The same reaction in each source database:
- KEGG: Morphine + UDP-glucuronate <=> Morphine-6-glucuronide + UDP
- SABIO-RK: UDPglucuronate + Morphine = UDP + Morphine-6-glucuronide
- ModelSEED: UDPglucuronate + Morphine = UDP + Morphine-6-glucuronide

Names: R08263; glucuronosyltransferase
EC numbers: 2.4.1.17 (glucuronosyltransferase)
Source identifiers: KEGG R08263, SABIO-RK 11754, ModelSEED rxn11791
MetaNetX MNXR150202
